Target: Kv1.4
Class: voltage-gated ion channel
Family: Voltage-gated potassium channels (Kv)
Genes: human KCNA4; mouse Kcna4; rat Kcna4

Ligands:
1. Approved drug: fampridine (channel blocker, non-selective; pIC50 1.9; rat; PMID 2555158)
2. Approved drug: nicardipine (channel blocker; pIC50 6.1; rat; PMID 12788813)
3. Approved drug: quinidine (channel blocker; pIC50 3.7; rat; PMID 7589202)
4. CP-339818 (channel blocker; pIC50 6.5; mouse; PMID 8967992)